pathway: Butanoate metabolism

ModelSEED model template for Gram-negative bacteria, version 7. Each reaction is followed by the functional roles that bring it into a model.

NAD + D-Malate => NADH + CO2 + Pyruvate (rxn00160; conditional)
  requires: D-malic enzyme (EC 1.1.1.83) OR D-malate dehydrogenase (decarboxylating) (EC 1.1.1.83)
NADH + H+ + Butyryl-CoA => NAD + CoA + Butanal (rxn00869; conditional)
Phosphate + Butyryl-CoA => CoA + Butanoylphosphate (rxn00871; conditional)
  requires: phosphotransbutyrylase (EC 2.3.1.19) OR phosphate butyryltransferase (EC 2.3.1.19)
ADP + Butanoylphosphate => ATP + Butyrate (rxn01236; conditional)
  requires: Butyrate kinase (EC 2.7.2.7)
NADP + CoA + Butanal <=> NADPH + H+ + Butyryl-CoA (rxn00870; conditional)
Acetate + Butyryl-CoA => Acetyl-CoA + Butyrate (rxn00875; conditional)
  requires: (Acetyl-CoA:acetoacetyl-CoA transferase, alpha subunit (EC 2.8.3.8) AND Acetyl-CoA:acetoacetyl-CoA transferase, beta subunit (EC 2.8.3.8)) OR Butyrate-acetoacetate CoA-transferase subunit A (EC 2.8.3.9) OR Butyrate-acetoacetate CoA-transferase subunit B (EC 2.8.3.9) OR Acyl-CoA:acetate CoA-transferase, alpha subunit (EC 2.8.3.8) OR Acyl-CoA:acetate CoA transferase (EC 2.8.3.8) OR Acyl-CoA:acetate CoA-transferase, beta subunit (EC 2.8.3.8) OR Acyl-CoA:acetate CoA transferase
ATP + CoA + Butyrate => PPi + AMP + H+ + Butyryl-CoA (rxn00873; conditional)
NAD + 4-Hydroxybutanoate <=> NADH + H+ + 4-Oxobutanoate (rxn01201; conditional)
  requires: NAD-dependent 4-hydroxybutyrate dehydrogenase (EC 1.1.1.61)
NAD + (S,S)-2,3-Butanediol <=> NADH + H+ + ACTN (rxn01686; conditional)
NAD + ACTN <=> NADH + H+ + DTYL (rxn01685; conditional)
  requires: Acetoin (diacetyl) reductase (EC 1.1.1.5)
D-Malate <=> H2O + Maleate (rxn01745; conditional)
Maleate <=> Fumarate (rxn00803; conditional)
  requires: Maleate cis-trans isomerase (EC 5.2.1.1)
NAD + BDOH <=> NADH + H+ + ACTN (rxn02112; conditional)
ACTN <=> (S)-Acetoin (rxn02115; conditional)
(S)-3-Hydroxybutyryl-CoA <=> (R)-3-Hydroxybutanoyl-CoA (rxn02345; conditional)
  requires: 3-hydroxybutyryl-CoA epimerase (EC 5.1.2.3)
NADH + H+ + Butanal => NAD + n-Butanol (rxn02527; conditional)
  requires: NADH-dependent butanol dehydrogenase A (EC 1.1.1.-) OR NADH-dependent butanol dehydrogenase B (EC 1.1.1.-) OR NADH-dependent butanol dehydrogenase
NADPH + H+ + Butanal <=> NADP + n-Butanol (rxn02528; gapfilling)
H2O + Glutaconyl-1-CoA <=> 2-Hydroxyglutaryl-CoA (rxn02768; conditional)
Acetyl-CoA + H+ + 2-Hydroxyglutarate <=> Acetate + 2-Hydroxyglutaryl-CoA (rxn02810; conditional)
Acetyl-CoA + 4-Hydroxybutanoate <=> Acetate + 4-Hydroxybutyryl-CoA (rxn03641; conditional)
  requires: 4-hydroxybutyrate:acetyl-CoA CoA transferase (EC 2.3.1.-)
4-Hydroxybutyryl-CoA <=> H2O + 3-Butenoyl-CoA (rxn03642; conditional)
  requires: 4-hydroxybutanoyl-CoA dehydratase (EC 4.2.1.-)
3-Butenoyl-CoA <=> Crotonyl-CoA (rxn02171; conditional)
  requires: Vinylacetyl-CoA Delta-isomerase (EC 5.3.3.3)
Crotonyl-CoA + FADH2 => FAD + H+ + Butyryl-CoA (rxn00872; conditional)
  requires: Acyl-CoA dehydrogenase (EC 1.3.8.1), Mycobacterial subgroup FadE23 OR Fatty-acyl-CoA oxidase (EC 1.3.3.6), related to yeast fatty acid beta-oxidation enzyme POX1 OR Acyl-CoA dehydrogenase, short-chain specific (EC 1.3.8.1) OR Acyl-CoA dehydrogenase (EC 1.3.8.1), Mycobacterial subgroup FadE1 OR Acyl-CoA dehydrogenase (EC 1.3.8.-), Mycobacterial subgroup FadE13 OR Acyl-CoA dehydrogenase (EC 1.3.8.1), Mycobacterial subgroup FadE2 OR Acyl-CoA dehydrogenase (EC 1.3.8.1), Mycobacterial subgroup FadE4 OR Acyl-CoA dehydrogenase 2 [fadN-fadA-fadE operon] (EC 1.3.8.7) OR Acyl-CoA dehydrogenase (EC 1.3.8.7) OR acyl-CoA dehydrogenase OR butyryl-CoA dehydrogenase (EC 1.3.8.1) OR Acyl-CoA dehydrogenase YdiO
FAD + H+ + 2-Hydroxyglutarate <=> 2-Oxoglutarate + FADH2 (rxn02519; conditional)
H2O + NAD + 3-Butyn-1-al <=> NADH + 2 H+ + 3-Butynoate (rxn03468; gapfilling)
H2O + Poly-beta-hydroxybutyrate <=> H+ + (R)-3-((R)-3-Hydroxybutanoyloxy)butanoate + ((R)-3-Hydroxybutanoyl)(n-2) (rxn06858; conditional)
  requires: Poly-beta-hydroxyalkanoate depolymerase AND Poly(3-hydroxybutyrate) depolymerase precursor (EC 3.1.1.75)
H2O + (R)-3-((R)-3-Hydroxybutanoyloxy)butanoate <=> H+ + 2 (R)-3-Hydroxybutanoate (rxn00038; conditional)
  requires: D(-)-3-hydroxybutyrate oligomer hydrolase (EC 3.1.1.22)
NAD + (R)-3-Hydroxybutanoate <=> NADH + H+ + Acetoacetate (rxn00992; conditional)
  requires: D-beta-hydroxybutyrate dehydrogenase (EC 1.1.1.30) OR 3-hydroxybutyrate dehydrogenase (EC 1.1.1.30)
ATP + CoA + Acetoacetate => PPi + AMP + H+ + Acetoacetyl-CoA (rxn00988; conditional)
  requires: Long-chain-fatty-acid--CoA ligase (EC 6.2.1.3) OR Acetoacetyl-CoA synthetase [leucine] (EC 6.2.1.16) OR Acetoacetyl-CoA synthetase (EC 6.2.1.16)
H2O + Acetoacetyl-CoA => CoA + H+ + Acetoacetate (rxn00989; conditional)
Acetoacetate <=> H2O + 3-Butynoate (rxn00996; conditional)
H+ + (S)-2-Acetolactate => CO2 + (R)-Acetoin (rxn15383; conditional)
  requires: Alpha-acetolactate decarboxylase (EC 4.1.1.5)
NAD + (R,S)-2,3-butanediol <=> NADH + H+ + (R)-Acetoin (rxn21329; conditional)
  requires: 2,3-butanediol dehydrogenase, S-alcohol forming, (R)-acetoin-specific (EC 1.1.1.4)
NAD + BDOH <=> NADH + H+ + (R)-Acetoin (rxn39373; conditional)
  requires: 2,3-butanediol dehydrogenase, S-alcohol forming, (R)-acetoin-specific (EC 1.1.1.4) OR 2,3-butanediol dehydrogenase, R-alcohol forming, (R)- and (S)-acetoin-specific (EC 1.1.1.4)
H2O + Pyrroloquinoline-quinone + 3-Butyn-1-al <=> H+ + PQQH2 + 3-Butynoate (rxn03469; gapfilling)
PQQH2 + 3-Butyn-1-al <=> Pyrroloquinoline-quinone + 3-Butyn-1-ol (rxn03470; gapfilling)